Reaction: acetate (MNXM26) + NH4(+) (MNXM729302) = acetamide (MNXM4428) + H2O (WATER)
Mass and charge balanced.
Compounds:
- acetate (MNXM26; chebi:30089), C2H3O2, charge -1, SMILES CC(=O)[O-]
- NH4(+) (MNXM729302; chebi:28938), H4N, charge 1, SMILES [H][N+]([H])([H])[H]
- acetamide (MNXM4428; chebi:27856), C2H5NO, charge 0, SMILES CC(N)=O
- H2O (WATER; mnx:WATER), H2O, charge 0, SMILES [H]O[H]

The same reaction in each source database:
- BiGG: Acetate + Ammonium = H2O H2O + Acetamide
- BiGG: Acetate + H+ + Ammonium = H2O H2O + Acetamide
- KEGG: Acetamide + H2O <=> Acetate + Ammonia
- MetaCyc: acetamide + H2O => acetate + ammonium
- Rhea: acetamide + H2O = acetate + NH4(+)
- SABIO-RK: H2O + Acetamide = NH3 + Acetate
- ModelSEED: H2O + Acetamide = NH3 + Acetate
- VMH: Water + Acetamide => Ammonium + Acetate

Names: Amidase; Acetamidase; acetamide amidohydrolase; Acetamide amidohydrolase; R00321; AMID4; amidase
EC numbers: 3.5.1.4 (amidase)
Source identifiers: BiGG AMID4, BiGG AMID_1, KEGG R00321, MetaCyc RXN-14728, Rhea 45048, SABIO-RK 808, ModelSEED rxn00231, ModelSEED rxn30303, VMH AMID4
MetaNetX MNXR95815
